Regulon: KojR regulon
Organism: Thermoanaerobacter tengcongensis MB4
Source: RegPrecise 3
Regulator type: Transcription factor
Regulation mode: repressor
Size: 6 genes in 2 operons
Method: comparative genomics reconstruction; positions are relative to the first gene's start codon
Biological process: Kojibiose utilization
Effector: Kojibiose
Regulator family: LacI
Regulator locus tag: TTE0797
Regulog: KojR - Thermoanaerobacterales

Regulated operons:
Operon kojR
  Site: TAACCAAAACGTTTTGGGAA at -31 (score 6.4)
  kojR (TTE0797): Kojibiose utilization transcriptional regulator KojR, LacI family
Operon kojP-kojE-kojF-kojG-pgmB
  Site: CATCCAAAACGTTTCGGATA at -45 (score 6.3)
  kojP (TTE0798): Kojibiose phosphorylase (EC 2.4.1.230)
  kojE (TTE0799): Kojibiose ABC transporter, substrate-binding protein
  kojF (TTE0800): Kojibiose ABC transporter, permease protein 1
  kojG (TTE0801): Kojibiose ABC transporter, permease protein 2
  pgmB (TTE0802): Beta-phosphoglucomutase (EC 5.4.2.6)
